rubber biosynthesis in Arabidopsis thaliana
Subsystem of Published model iRS1597, a genome-scale metabolic model of Arabidopsis thaliana. It holds 1 reaction and 6 genes.
The model file names no subsystems; reactions are grouped by the subsystem or pathway that their identifiers have in BiGG, VMH, KEGG or MetaCyc, so a group may be only a fragment of its pathway.

1. Farnesyl diphosphate:Isopentenyl diphosphate farnesyl transferase
   Diphosphate + trans,trans,cis-Geranylgeranyl diphosphate ⇌ Isopentenyl diphosphate + trans,trans-Farnesyl diphosphate  (cytoplasm)
   Genes: CPT [AT2G23410] or cPT4 [AT5G58770] or SPS2 [AT1G17050] or ABC4 [AT1G60600] or SPS1 [AT1G78510] or COX10 [AT2G44520]

Genes: CPT, cPT4, SPS2, ABC4, SPS1, COX10